A KEGG ortholog group

[Pathways]
MAPK signaling pathway - fly (map04013)

Name of this ortholog: female sterile (1) Nasrat
KEGG ortholog K20228
Symbol: FS1N

[Genes in model organisms]
Drosophila melanogaster (fruit fly): fs(1)N

[References]
Jimenez G et al. Cell surface proteins Nasrat and Polehole stabilize the Torso-like extracellular determinant in Drosophila oogenesis. Genes Dev 16:913-8 (2002) doi:10.1101/gad.223902
